# sugar transferase EpsL
KEGG ortholog K19428
Symbol: epsL
EC: 2.-.-.-

[Functional classification]
  KEGG Orthology (KO) > Not Included in Pathway or Brite > Unclassified: metabolism > Enzymes with EC numbers

[Genes in model organisms]
  Bacillus subtilis subsp. subtilis 168: epsL

[Cross-references]
  COG: COG2148
